Pathway figure: FGF23 induces left ventricular hypertrophy
Paper: FGF23 induces left ventricular hypertrophy. Christian Faul, et al. J Clin Invest. 2011 Nov 1;121(11):4393-4408. PMC3204831, F8
Possible Homo sapiens genes, matched automatically to the figure's text: PPP3R2, PLCG2, PLCG1, PPP3CC, PPP3R1, FGF2, MAPK1, NRAS, HRAS, PRKCH, KRAS, PRKCI, PPP3CB, PRKCZ, AKT3, AKT1, MAPK3, MAPK8, PPP3CA, PRKCG, PRKCB, AKT2, PIK3CB, PIK3CD, PIK3R4, PIK3CA, FGFRL1, PRKCA, FGFR3, PRKCD, FGF23, MAPK14, PRKCE, FGFR2, MAPK12, FGFR4, FGFR1, PRKD3, MAPK9, PIK3CG, PIK3R6, PIK3R5, PIK3R3, MAPK10, PRKCQ, MAPK11, MAPK13

Caption: In the kidney and parathyroid glands, FGF23 signaling requires FGFR and the coreceptor klotho. FGF23-klotho binding to FGFR stimulates autophosphorylation of the receptor tyrosine kinase and induces signaling through 3 major pathways: Ras-MAPK, PI3K-Akt, and PLCγ-PKC. FGF23 regulates phosphorus balance by altering expression of genes involved in parathyroid, vitamin D, and phosphorus metabolism. In cardiomyocytes, FGF2 signaling requires FGFR and heparan sulfate proteoglycans (HSP) as coreceptor and signals primarily through the Ras-MAPK pathway. Binding of FGF23 to FGFR on cardiomyocytes stimulates autophosphorylation of the receptor tyrosine kinase independent of klotho, which is not expressed in cardiomyocytes, and signals primarily through the PLCγ-calcineurin pathway. Whether HSP acts as coreceptor remains to be determined.
